Syt2 (synaptotagmin II)
Mus musculus, PhosphoSitePlus regulatory sites

Protein type: Calcium-binding; Lipid-binding; Membrane protein, integral; Vesicle
UniProt: P46097

Modified sites with a known effect (1):
- T202 phosphorylation: ETKVHRKtLNPAFNE | domain C2 | function: molecular association, regulation | note: phosphorylation of this site modulates synaptotagmin II binding to phospholipid vesicles (via its C2 domain) | PMID 15350218
